EC 1.14.13.88: flavanoid 3',5'-hydroxylase (BRENDA)
Synonyms: CYP75A31, cytochrome P450-like flavonoid 3'5'-hydroxylase, DkF3'5'H, F3',5'H, F3'5'H, flavonoid 3',5'-hydroxylase, flavonoid 3'5' hydroxylase, flavonoid 3'5'-hydroxylase, More, plant P450 flavonoid 3',5'-hydroxylase